CTP:N-glycoloylneuraminate cytidylyltransferase
KEGG reaction R04215

[Equation]
CTP + N-Glycoloyl-neuraminate <=> Diphosphate + CMP-N-glycoloylneuraminate

[Compounds]
Diphosphate (C00013, H4P2O7)
CTP (C00063, C9H16N3O14P3)
N-Glycoloyl-neuraminate (C03410, C11H19NO10)
CMP-N-glycoloylneuraminate (C03691, C20H31N4O17P)

[Substrate-product pairs]
N-Glycoloyl-neuraminate / CMP-N-glycoloylneuraminate (RC00152)

[Pathways]
Biosynthesis of various nucleotide sugars (map00541)

[Enzymes]
N-acylneuraminate cytidylyltransferase (EC 2.7.7.43)

[Orthologs]
N-acylneuraminate cytidylyltransferase (neuA, nnaC, K00983): human CMAS
N-acylneuraminate/3-deoxy-D-glycero-D-galacto-nononate cytidylyltransferase (CMAS, K21749): human CMAS
